slc15a1b (ZFIN:ZDB-GENE-030131-4661)
GO-CAM causal activity model. Organism: Danio rerio.

Annotated activities:
- slc15a1b has neutral L-amino acid transmembrane transporter activity [direct assay: PMID 20953145]